EC 1.14.11.19: leucocyanidin oxygenase (BRENDA)
Class: Oxidoreductases > Acting on paired donors, with incorporation or reduction of molecular oxygen > With 2-oxoglutarate as one donor, and incorporation of one atom of oxygen into each donor

Fukushima, A.; Nakamura, M.; Suzuki, H.; Saito, K.; Yamazaki, M. High-throughput sequencing and de novo assembly of red and green forms of the Perilla frutescens var. crispa transcriptome (2015), PLoS ONE, 10, e0129154 .
Organisms: Perilla frutescens var. crispa
Function: metabolism (the enzyme is involved in anthocyanin biosynthesis)
Expression: up-regulated (transcript level is significantly higher in red form of the plant than in the green form of plants)